MNXR204202: reaction in the MetaNetX namespace

Reaction: H(+) (MNXM1) [side 1] + ADP (MNXM40333) [side 1] + cyclosporin A metabolite M26 (MNXM746095) [side 2] + phosphate (MNXM9) [side 1] = ATP (MNXM3) [side 1] + cyclosporin A metabolite M26 (MNXM746095) [side 1] + H2O (WATER) [side 1]
Mass and charge balanced. Transport between compartments.
Compounds:
- H(+) (MNXM1; mnx:PROTON), H, charge 1, SMILES [H+]
- ADP (MNXM40333; chebi:456216), C10H12N5O10P2, charge -3, SMILES NC1=NC=NC2=C1N=CN2[C@@H]1O[C@H](COP(=O)([O-])OP(=O)([O-])[O-])[C@@H](O)[C@H]1O
- cyclosporin A metabolite M26 (MNXM746095; chebi:140177), C62H111N11O14, charge 0, SMILES CC[C@@H]1NC(=O)[C@H]([C@@H]2OC(CCO)C[C@H]2C)N(C)C(=O)[C@H](C(C)C)N(C)C(=O)[C@H](CC(C)C)N(C)C(=O)[C@H](CC(C)(C)O)N(C)C(=O)[C@@H](C)NC(=O)[C@H](C)NC(=O)[C@H](CC(C)C)N(C)C(=O)[C@H](C(C)C)NC(=O)[C@H](CC(C)C)N(C)C(=O)CN(C)C1=O
- phosphate (MNXM9; chebi:43474), HO4P, charge -2, SMILES [H]OP(=O)([O-])[O-]
- ATP (MNXM3; chebi:30616), C10H12N5O13P3, charge -4, SMILES NC1=NC=NC2=C1N=CN2[C@@H]1O[C@H](COP(=O)([O-])OP(=O)([O-])OP(=O)([O-])[O-])[C@@H](O)[C@H]1O
- H2O (WATER; mnx:WATER), H2O, charge 0, SMILES [H]O[H]

The same reaction in each source database:
- VMH AM1C9CSteb: Water [cytosol] + ATP [cytosol] + AM1c9 (cyclosporine) [cytosol] => h [cytosol] + ADP [cytosol] + hydrogenphosphate [cytosol] + AM1c9 (cyclosporine) [extracellular]
